pentalenolactone E (cpd23972) in ModelSEED biochemistry

formula C15H17O4, charge -1, mass 262.0; SMILES C=C1C(=O)OC[C@H]2C(C(=O)[O-])=C[C@@H]3CC(C)(C)C[C@@]132; InChIKey VDWJABPVVAYLBS-BPYAMOTFSA-M

Synonyms: (4aR,7aS,9aR)-6,6-dimethyl-4-methylene-3-oxo-1,3,4,5,6,7,7a,9a-octahydropentaleno[1,6a-c]pyran-9-carboxylate; pentalenolactone E anion

MetaCyc CPD-13632; ChEBI 70788

Formed in:
- H2O [inside] + ATP [inside] + pentalenolactone E [inside] => ADP [inside] + Phosphate [inside] + H+ [inside] + pentalenolactone E [outside] (rxn18752, EC 3.6.3.44)
- O2 + 2-Oxoglutarate + pentalenolactone D => H2O + CO2 + Succinate + pentalenolactone E (rxn23088, EC 1.14.11.-)
Consumed in:
- O2 + 2-Oxoglutarate + pentalenolactone E => CO2 + Succinate + pentalenolactone F (rxn23083, EC 1.14.11.-)